jas (ZFIN:ZDB-GENE-070117-50)
Organism: Danio rerio
Type: Gene Ontology causal activity model

Annotated activities:
- ZDB-GENE-070117-50 acts causally upstream of or within lymphocyte differentiation [mutant phenotype: PMID 18729230]
- ZDB-GENE-070117-50 acts causally upstream of or within thymus development [mutant phenotype: PMID 18729230]